# ZFP57 (ZFP57 zinc finger protein)

Organism: Homo sapiens
Source: CollecTRI2
Regulator class: DNA-binding transcription factor
Content: signed links from curated resources and from text mining of abstracts (ExTRI2); counts in brackets are statements of an increase or a decrease

Activated targets (3):
- DLK1 (delta like non-canonical Notch ligand 1): ExTRI2; PMID 33500348, 25848000
- NOTCH1 (notch receptor 1): ExTRI2 (2 up, 0 down); PMID 25848000
- IGF2 (insulin like growth factor 2): ExTRI2; PMID 24469060, 29484033, 19632365

Repressed targets (2):
- FNDC5 (fibronectin type III domain containing 5): ExTRI2 (0 up, 3 down); PMID 36375515
- MBP (myelin basic protein): ExTRI2; PMID 15070898

Targets with no sign in the literature, given a positive sign by the database's default rules (5):
- KCNQ1OT1 (KCNQ1 opposite strand/antisense transcript 1): ExTRI2; PMID 21863059
- NANOG (Nanog homeobox): ExTRI2; PMID 35976266
- RASGRF2 (Ras protein specific guanine nucleotide releasing factor 2): ExTRI2; PMID 35455506
- HLA-C (major histocompatibility complex, class I, C): ExTRI2; PMID 32212948
- SNRPN (small nuclear ribonucleoprotein polypeptide N): ExTRI2; PMID 18854139
